echinocandin B degradation (MetaCyc pathway; reactions matched in BKMS-react)

-  (EC 3.5.1): echinocandin B + H2O = echinocandin B nucleus + linoleate
   note: natural substrates
   ids: MetaCyc RXN-16523
- no enzyme assigned: echinocandin B nucleus = cilofungin
   note: natural substrates
   ids: MetaCyc RXN-16524
- no enzyme assigned: echinocandin B nucleus = anidulafungin
   note: natural substrates
   ids: MetaCyc RXN-16525
Gene names in square brackets are Swiss-Prot proteins with that EC number.